Ectoine biosynthesis in Vibrio campbellii (strain ATCC BAA-1116)

Class: Amine and polyamine biosynthesis

Sub-pathway: L-ectoine from L-aspartate 4-semialdehyde
Step 3 of 3: L-ectoine synthase, gene ectC (VIBHAR_02452), UniProt A7MVY7, EC 4.2.1.108
  (2S)-4-acetamido-2-aminobutanoate = L-ectoine + H2O [RHEA:17281]
  Evidence for the pathway: by sequence model
